2-mercaptomethylbenzimidazole
Mus musculus, Comparative Toxicogenomics Database, MeSH C406304

2-mercaptomethylbenzimidazole results in increased expression of protein:
- Cyp1a1 (PMID 14742684)

Interactions in context:
- 2-mercaptomethylbenzimidazole binds to and results in increased activity of AHR protein (PMID 14742684)
